Nicotine
Canis lupus familiaris, Comparative Toxicogenomics Database, MeSH D009538

Effects on cell and tissue processes:
- Nicotine affects cardiac muscle contraction, in Heart (PMID 8124816)
- Tiopronin inhibits the reaction [Nicotine affects cardiac muscle contraction], in Heart (PMID 8124816)
- Nicotine inhibits the reaction [KCNN4 protein results in increased monoatomic ion transport], in Heart Ventricles, Myocytes, Cardiac (PMID 10739749)
- [Caffeine co-treated with Nicotine] results in increased regulation of blood pressure, in Arteries (PMID 9213197)
- [Caffeine co-treated with Nicotine] results in increased regulation of blood pressure, in Pulmonary Artery (PMID 9213197)
- Caffeine inhibits the reaction [Nicotine results in increased regulation of blood pressure], in Arteries (PMID 9213197)
- Caffeine inhibits the reaction [Nicotine results in increased regulation of blood pressure], in Pulmonary Artery (PMID 9213197)
- Cocaine inhibits the reaction [Nicotine results in increased regulation of blood pressure], in Cardiovascular System (PMID 11558845)
- [Ethanol co-treated with Nicotine] results in increased regulation of blood pressure, in Arteries (PMID 9641479)
- Nicotine promotes the reaction [Cocaine results in increased regulation of blood pressure], in Cardiovascular System (PMID 11558845)
- Nicotine promotes the reaction [Ethanol results in increased regulation of blood pressure], in Pulmonary Artery (PMID 9641479)
- Nicotine results in increased regulation of blood pressure, in Arteries (PMID 9213197, 9641479)
- Nicotine results in increased regulation of blood pressure, in Pulmonary Artery (PMID 9213197, 9641479)
- Nicotine results in increased regulation of blood pressure, in Aorta (PMID 1672564, 6140781)
- Nicotine results in increased regulation of blood pressure, in Muscle, Skeletal, Arteries (PMID 1724530)
- Nicotine results in increased regulation of blood pressure, in Cardiovascular System (PMID 11558845)
- [Caffeine co-treated with Nicotine] results in increased regulation of heart rate, in Heart (PMID 9213197)
- Caffeine inhibits the reaction [Nicotine results in increased regulation of heart rate], in Heart (PMID 9213197)
- Cocaine inhibits the reaction [Nicotine results in increased regulation of heart rate], in Cardiovascular System (PMID 11558845)
- [Ethanol co-treated with Nicotine] results in increased regulation of heart rate, in Heart (PMID 9641479)
- Nicotine promotes the reaction [Cocaine results in increased regulation of heart rate], in Cardiovascular System (PMID 11558845)
- Nicotine results in increased regulation of heart rate, in Heart (PMID 9213197, 9641479)
- Nicotine results in increased regulation of heart rate, in Cardiovascular System (PMID 11558845)
- [Caffeine co-treated with Nicotine] results in increased vasoconstriction, in Blood Vessels (PMID 9213197)
- Caffeine inhibits the reaction [Nicotine results in increased vasoconstriction], in Blood Vessels (PMID 9213197)
- Clonidine promotes the reaction [Nicotine results in increased vasoconstriction], in Cardiovascular System (PMID 909057)
- Nicotine results in increased vasoconstriction, in Blood Vessels (PMID 9213197)
- Nicotine results in increased vasoconstriction, in Muscle, Skeletal, Blood Vessels (PMID 1672564, 1724530)
- Nicotine results in increased vasoconstriction, in Kidney Cortex (PMID 3976905)
- Nicotine results in increased vasoconstriction, in Pancreas (PMID 3976905)
- Nicotine results in increased vasoconstriction, in Duodenum (PMID 3976905)
- Nicotine results in increased vasoconstriction, in Spleen (PMID 3976905)
- Nicotine results in increased vasoconstriction, in Cardiovascular System (PMID 909057)
- Phenoxybenzamine inhibits the reaction [Nicotine results in increased vasoconstriction], in Muscle, Skeletal, Blood Vessels (PMID 1672564)
- Guanethidine inhibits the reaction [Nicotine results in increased vasodilation], in Muscle, Skeletal (PMID 1138023)
- Nicotine affects vasodilation, in Cerebral Cortex (PMID 6140781)
- Nicotine results in increased vasodilation, in Muscle, Skeletal (PMID 1138023)
